# FXR1
Organism: Homo sapiens

Complexes listed under this subunit:
FXR1 RNA-binding homodimer: FXR1 x2 [ComplexPortal; PMID 30765518, 7489725, 14755292, 17850748, 32878499]
FXR1-FXR2 RNA-binding complex: FXR1, FXR2 [ComplexPortal; PMID 30765518, 7489725, 14755292, 17850748, 32878499]
FMR1-FXR1 RNA-binding complex: FXR1, FMR1 [ComplexPortal, hu.MAP3; PMID 30765518, 7489725, 14755292, 17850748, 32878499]